EC 2.4.1.210: limonoid glucosyltransferase (BRENDA) (part 1 of 2)
Reaction: UDP-glucose + limonin = glucosyl-limonin + UDP
Class: Transferases > Glycosyltransferases > Hexosyltransferases
Synonyms: CitLGT-1, CitLGT-2, LGTase, limonoid glucosyltransferase, limonoid GTase, limonoid UDP-glucosyltransferase, UDP-D-glucose:limonoid glucosyltransferase, UDP-glucose:limonoid glucosyltransferase

Protein in Citrus maxima: pommelo; grapefruit, pommelo hybrid Oroblanco [Sim 1997]; Osbeck [Karim 2002a]; studied in [Karim 2002b]; A9YWH8 [Arora 2018b]
Natural substrates and products in Citrus maxima: limonin + UDP-glucose -> glucosyl-limonin + UDP [Sim 1997]; UDP-glucose + limonin -> limonin 17-beta-D-glucopyranoside + UDP [Arora 2018b]
Substrates and products in Citrus maxima: UDP-glucose + limonin -> glucosyl-limonin + UDP [Karim 2002a, Karim 2002b]
Metals and ions in Citrus maxima: Co2+ (5 mM, 30% stimulation) [Karim 2002a]; Mn2+ (5 mM, 33% stimulation) [Karim 2002a]; Zn2+ (5 mM, 13% stimulation) [Karim 2002a]; Co2+ (activates) [Arora 2018b]; Mn2+ (activates) [Arora 2018b]
Inhibitors (-) in Citrus maxima: Ca2+ (10 mM, 13% inhibition) [Karim 2002a]; citraconic anhydride (2 mM, 44% inhibition) [Karim 2002a]; Cu2+ (5 mM, 58% inhibition) [Karim 2002a]; diethyl dicarbonate (1 mM, 76% inhibition) [Karim 2002a]; EDTA (1 mM, complete inactivation) [Karim 2002a]; Hg2+ (1 mM, 33% inhibition) [Karim 2002a]; Mg2+ (10 mM, 22% inhibition) [Karim 2002a]; citraconic anhydride [Arora 2018b]; Cu2+ [Arora 2018b]; Hg2+ [Arora 2018b]
KM in Citrus maxima: 0.065 mM for UDP-glucose (pH 7.8, 37°C) [Karim 2002a]; 0.2 mM for limonin (pH 7.8, 37°C) [Karim 2002a]; 0.065 mM for limonin (pH 7.8, 37°C, soluble enzyme) [Karim 2002b]; 0.0813 mM for limonin (pH 7.8, 37°C, enzyme immobilized covalently on chitosan cross-linked with gluteraldehyde) [Karim 2002b]; 0.091 mM for limonin (pH 7.8, 37°C, enzyme immobilized covalently on cellulose carbonate) [Karim 2002b]; 0.1266 mM for limonin (pH 7.8, 37°C, enzyme immobilized ionically on DEAE-Toyopearl) [Karim 2002b]
Specific activity in Citrus maxima: 0.013 µmol/min/mg [Karim 2002a]
Function in Citrus maxima: evolution (limonoids are highly oxygenated triterpenes present mostly in Rutaceae and other limited plants of Meliaceae and Simaroubaceae, tissue distribution, overview. Limonoid glucosyltransferases belong to the family of glyxadcosyltransferases) [Arora 2018b]; metabolism (limonoid glucosyltransferase (LGT) is a regulatory enzyme in the citrus limonoid biosynthetic pathway. Limonoid biosynthesis in plants, overview) [Arora 2018b]; inhibition of the enzyme acxadtivity by Cu2+ and Hg2+ ions suggests that thiol, carboxyl groups or histidine residues are directly or indirectly involved in the catalytic mechanism of the LGT enzyme. Inhibitory efxadfect of citraconic anhydride suggests the lysine or arginine may be involved in catalytic activity of pummelo LGT [Arora 2018b]
Source tissue in Citrus maxima: fruit (albedo tissue) [Karim 2002a]; fruit [Karim 2002b, Arora 2018b]; albedo [Arora 2018b]; seed [Arora 2018b]; stem [Arora 2018b]
Subunits in Citrus maxima: x * 55000, native enzyme in a single polypeptide chain [Arora 2018b]
pH optimum in Citrus maxima: 7.8 [Karim 2002a, Arora 2018b]; 7.4 (enzyme immobilized covalently on chitosan cross-linked with gluteraldehyde (Chito-GA-LGTase)) [Karim 2002b]; 7.8 (soluble enzyme or enzyme immobilized covalently on cellulose carbonate (Ce-Ca-LGTase)) [Karim 2002b]; 8.2 (enzyme immobilized ionically on DEAE-Toyopearl (DE-Tp-LGTase)) [Karim 2002b]
pH range in Citrus maxima: 6.5-9.5 (pH 6.5: about 70% of maximal activity, pH 9.5: about 55% of maximal activity) [Karim 2002a]
Temperature optimum in Citrus maxima: 37 °C [Karim 2002a, Arora 2018b]; 37 °C (soluble enzyme and enzyme immobilized ionically on DEAE-Toyopearl (DE-Tp-LGTase)) [Karim 2002b]; 40 °C (enzyme immobilized covalently on chitosan cross-linked with gluteraldehyde (Chito-GA-LGTase) and enzyme immobilized covalently on cellulose carbonate (Ce-Ca-LGTase)) [Karim 2002b]
Temperature range in Citrus maxima: 20-60 °C (20°C: about 40% of maximal activity, 60°C: about 40% of maximal activity) [Karim 2002a]; 20-70 °C (20°C: about 55% of maximal activity, 70°C: about 30% of maximal activity) [Karim 2002b]
pH stability in Citrus maxima: 3.5-9.5 (4°C, 12 h, stable) [Karim 2002a]; 10.5 (4°C, 12 h, 62% loss of activity) [Karim 2002a]
Thermal stability in Citrus maxima: 50 °C (pH 7.5, 3 h, Ce-Ca-LGTase retains 65.3%, free LGTase retains 19.2%) [Karim 2002b]; 60 °C (pH 7.5, 30 min, free enzyme retains 55% of the activity, enzyme immobilized ionically on DEAE-Toyopearl retains 80% of the activity, enzyme immobilized covalently on cellulose carbonate retains 45% of the activity, enzyme immobilized covalently on chitosan cross-linked with gluteraldehyde retains 40% of the activity) [Karim 2002b]
Stability in Citrus maxima: immobilized LGTase retains more than 80% activity up to 15 cycles on cellulose carbonate, nine cycles on chitosan and six cycles on DEAE-Toyopearl [Karim 2002b]
Storage in Citrus maxima: 4°C, pH 7.5, 10 mM Tris-HCl, enzyme retains 95% of the activity after 3 months, enzyme retains 73% of the activity after 9 months [Karim 2002a]
Cloning in Citrus maxima: single copy gene encoding LGT [Arora 2018b]
Purification in Citrus maxima: native enzyme from albedo tissue [Arora 2018b]
Application in Citrus maxima: nutrition (exploration of the possibility of using the enzyme in a bioreactor for debittering citrus juice) [Karim 2002b]; food industry (Citxadrus limonoid glucosyltransferase which is a key playxader for natural debitterness and anticancerous potenxadtial, can be utilized for metabolic engineering of Citxadrus limonoids to get rid of delayed bitterness problem along with enhanced limonoid glucoside molecules. The presence or absence of LGT can serve as a molecxadular indicator for determining the level of accumulaxadtion of limonoid glucoside and may reflect ultimately the possibility of delayed bitterness in available Citrus germplasm. Enhanced activity of LGT in citrus fruits may increase the glucoside level, which in turn will reduce the bitterness problem) [Arora 2018b]; medicine (Citxadrus limonoid metabolic engineering, and extraction as well as utilization of bioactive limonoids for health promoting and disease-preventing benefits. Limonoids are present in a very high amount in Citrus seeds and peel and thus their extractions can have commercial value. Limonoid aglycones and a mixture of limonoid glucosides are administered in human breast cancer cell lines. It has been demonstrated that limonoids are more potent than tamoxifen for estrogen-independent breast cancer cells and equally potent as tamoxifen for estrogen-dependent breast cancer cells. Effects and mechanisms of limonoids on cancer cells, overview. The Citrus limonoids such as obacunone, limonin, nomilxadin and their glucosides and some aglycones are found to have cytotoxic effects against lung, oral and skin cancers in animal test system and human breast cancer cells) [Arora 2018b]; nutrition (the waste/byproduct left in Citrus juice industry can be efficiently utilized to separate these bioactive compounds to use them as nutraceutical and functional food for human health) [Arora 2018b]
Names used in Citrus maxima: LGTase [Karim 2002b]; LGT [Arora 2018b]; limonoid glucosyltransferase [Arora 2018b]; limonoid GTase [Arora 2018b]

Protein in Citrus sinensis: Frost navel orange, Newhall navel orange [Sim 1997]; sweet navel orange Osb. cv. Washington [Kita 2000]; the genotype of the CitLGT locus in navel orange is homozygous for CitLGT-1 (CitLGT-1/CitLGT-1), whereas. The levels of non-bitter limonoid glucosides in navel orange fruit are quite low at the early-to mid-developmental stage due to a defective CitLGT-2 [Kita 2003]; studied in [Endo 2002]; Thompson navel orange, Shahsavari sweet orange [Zaare-Nahandi 2008]; SLLGT (B2YGX9) (i.e. Citrus aurantium var. sinensis) [Arora 2018b]
Reaction and mechanism in Citrus sinensis: UDP-glucose + limonin + H2O = glucosyl-limonin + UDP (the enzyme purified from navel orange albedo tissue also acts on the related tetranortriterpenoid nomilin) [Sim 1997, Kita 2000]
Natural substrates and products in Citrus sinensis: limonin + UDP-glucose -> glucosyl-limonin + UDP [Sim 1997, Kita 2000]; nomilin + UDP-glucose -> UDP + nomilin 17-beta-D-glucopyranoside [Sim 1997, Kita 2000]; UDP-glucose + limonin -> limonin 17-beta-D-glucopyranoside + UDP [Arora 2018b]
Substrates and products in Citrus sinensis: nomilin + UDP-glucose -> glucosyl-nomilin + UDP [Sim 1997]; UDP-glucose + limonin -> UDP + limonin 17-beta-D-glucopyranoside [Endo 2002]; UDP-glucose + limonin -> glucosyl-limonin + UDP [Zaare-Nahandi 2008]
Metals and ions in Citrus sinensis: Mn2+ (0.05 mM stimulates enzyme activity by 66% over basal activity) [Sim 1997]
Specific activity in Citrus sinensis: 0.018 µmol/min/mg [Sim 1997]
Function in Citrus sinensis: evolution (limonoids are highly oxygenated triterpenes present mostly in Rutaceae and other limited plants of Meliaceae and Simaroubaceae, tissue distribution, overview. Limonoid glucosyltransferases belong to the family of glyxadcosyltransferases) [Arora 2018b]; metabolism (limonoid glucosyltransferase (LGT) is a regulatory enzyme in the citrus limonoid biosynthetic pathway. Limonoid biosynthesis in plants, overview) [Arora 2018b]
Localisation in Citrus sinensis: membrane [Kita 2000]
Source tissue in Citrus sinensis: albedo [Sim 1997, Arora 2018b]; albedo (inner spongy part of rind) [Kita 2000]; cell culture (suspension) [Endo 2002]; leaf [Zaare-Nahandi 2008]; fruit [Arora 2018b]; seed [Arora 2018b]; seedling [Arora 2018b]; stem [Arora 2018b]
Variants in Citrus sinensis: optimization of transformation efficiency, reproducibilxadity, and regeneration for production of engineered transgenic crop plants of Citrus sinensis cv. Mosambi, overview [Arora 2018b]
Subunits in Citrus sinensis: monomer (56000-58000, SDS-PAGE) [Sim 1997]; x * 56000-58000, native enzyme [Arora 2018b]
Molecular weight in Citrus sinensis: 56000 Da (Newhall navel orange, SDS-PAGE) [Sim 1997]; 58000 Da (Frost navel orange, SDS-PAGE) [Sim 1997]
pH optimum in Citrus sinensis: 8 [Sim 1997]; 7.8 [Arora 2018b]
pH range in Citrus sinensis: 6.5-9 [Sim 1997]
Temperature optimum in Citrus sinensis: 37 °C [Arora 2018b]
pH stability in Citrus sinensis: 6.5 (activity below pH 6.5 is inhibited by a closed D-ring) [Sim 1997]
Storage in Citrus sinensis: -80°C, 50 mM Tris-HCl, pH 8.0, all acivity is lost [Sim 1997]; -80°C, 10 mM Mes-KOH, pH 7 allows frozen storage with full recovery of activity [Kita 2000]
Cloning in Citrus sinensis: expression in Escherichia coli for sequencing [Zaare-Nahandi 2008]; single copy gene encoding LGT, Citrus sinensis is homozygous for allele CitLGT1 [Arora 2018b]
Purification in Citrus sinensis: native enzyme from albedo tissue [Arora 2018b]
Application in Citrus sinensis: nutrition (limonoid glucosides are important compounds not only for the processing industry but also for the consumer, bitterness due to limonoids is an important economic problem in commercial citrus juice production, limonoid aglycones are converted to nonbitter glucosides by the GTase, enhancement of the limonoid GTase activity through genetic engineering could reduce aglycone concentration, insertion of a gene encoding for GTase into commercial cultivars could create transgenic citrus varieties producing fruits potentially free of limonoid bitterness) [Sim 1997]; medicine (pharmacological application of limonoid GTase gene) [Kita 2000]; nutrition [Kita 2000]; agriculture (whether the CitLGT-2 is present or not, is a useful molecular indicator for predetermining the levels of accumulation of non-bitter limonoid glucosides at the early- to mid-developmental stages of Satsuma mandarin and navel orange fruits. These molecular indicators will make it possible to characterize fruit traits at the seedling stage, resulting in the marker-assisted selection of hybrid progenies to predetermine whether they will accumulate non-bitter limonoid glucosides) [Kita 2003]; agriculture (gene sequence of limonoid UDP-glucosyltransferase in citrus fruits with different bitterness do not vary but the pattern of expression, delayed bitterness is related to delay in expression of the limonoid glucosyltransferase gene) [Zaare-Nahandi 2008]; food industry (Citxadrus limonoid glucosyltransferase which is a key playxader for natural debitterness and anticancerous potenxadtial, can be utilized for metabolic engineering of Citxadrus limonoids to get rid of delayed bitterness problem along with enhanced limonoid glucoside molecules. The presence or absence of LGT can serve as a molecxadular indicator for determining the level of accumulaxadtion of limonoid glucoside and may reflect ultimately the possibility of delayed bitterness in available Citrus germplasm. Enhanced activity of LGT in citrus fruits may increase the glucoside level, which in turn will reduce the bitterness problem) [Arora 2018b]; medicine (Citxadrus limonoid metabolic engineering, and extraction as well as utilization of bioactive limonoids for health promoting and disease-preventing benefits. Limonoids are present in a very high amount in Citrus seeds and peel and thus their extractions can have commercial value. Limonoid aglycones and a mixture of limonoid glucosides are administered in human breast cancer cell lines. It has been demonstrated that limonoids are more potent than tamoxifen for estrogen-independent breast cancer cells and equally potent as tamoxifen for estrogen-dependent breast cancer cells. Effects and mechanisms of limonoids on cancer cells, overview. The Citrus limonoids such as obacunone, limonin, nomilxadin and their glucosides and some aglycones are found to have cytotoxic effects against lung, oral and skin cancers in animal test system and human breast cancer cells) [Arora 2018b]
Application in Citrus sinensis: nutrition (the waste/byproduct left in Citrus juice industry can be efficiently utilized to separate these bioactive compounds to use them as nutraceutical and functional food for human health) [Arora 2018b]
Names used in Citrus sinensis: CitLGT-1 [Kita 2003]; UDP-glucose:limonoid glucosyltransferase [Kita 2003]; limonoid glucosyltransferase [Zaare-Nahandi 2008, Arora 2018b]; limonoid UDP-glucosyltransferase [Zaare-Nahandi 2008]; LGT [Arora 2018b]; limonoid GTase [Arora 2018b]; SLLGT [Arora 2018b]

Protein in Citrus unshiu: mandarin orange [Sim 1997]; satsuma mandarin Marc. cv. Miyagawa-wase [Kita 2000]; the genotype of the CitLGT is heterozygous for CitLGT-1 and CitLGT-2 (CitLGT-1/CitLGT-2) [Kita 2003]; satsuma mandarin [Zaare-Nahandi 2008]; Q9MB73 (i.e. Citrus nobilis var. unshiu) [Arora 2018b, Cui 2020]
Natural substrates and products in Citrus unshiu: limonin + UDP-glucose -> glucosyl-limonin + UDP [Sim 1997, Kita 2000]; nomilin + UDP-glucose -> UDP + nomilin 17-beta-D-glucopyranoside [Sim 1997, Kita 2000]; UDP-glucose + limonin -> limonin 17-beta-D-glucopyranoside + UDP [Arora 2018b]; UDP-glucose + limonin -> glucosyl-limonin + UDP [Cui 2020]
Substrates and products in Citrus unshiu: UDP-glucose + limonin -> glucosyl-limonin + UDP [Zaare-Nahandi 2008]
Metals and ions in Citrus unshiu: Mn2+ (required) [Cui 2020]
Function in Citrus unshiu: evolution (limonoids are highly oxygenated triterpenes present mostly in Rutaceae and other limited plants of Meliaceae and Simaroubaceae, tissue distribution, overview. Limonoid glucosyltransferases belong to the family of glycosyltransferases. Two alleles (CitLGT1/ CitLGT2) of LGT at a single locus which are related to the dexadlayed bitterness in Citrus. The CitLGT2 differs from CitLGT1 by 15 nucleotide substitutions and these subxadstitutions are scattered throughout the coding region of the gene) [Arora 2018b]; metabolism (limonoid glucosyltransferase (LGT) is a regulatory enzyme in the citrus limonoid biosynthetic pathway. Limonoid biosynthesis in plants, overview) [Arora 2018b]; enzyme homology structure modeling [Cui 2020]
Source tissue in Citrus unshiu: fruit (expression of CitLGT-2 is a prerequisite for the accumulation of non-bitter limonoid glucosides at the early- to mid-developmental stage of fruit) [Kita 2003]; leaf [Zaare-Nahandi 2008]; albedo [Arora 2018b]; fruit [Arora 2018b]; seed [Arora 2018b]; stem [Arora 2018b]
Subunits in Citrus unshiu: x * 103000, recombinant MBP-tagged enzyme, SDS-PAGE [Cui 2020]
Molecular weight in Citrus unshiu: 57500 Da (predicted from amino acid sequence) [Kita 2000]
pH optimum in Citrus unshiu: 4-6.5 (assay at) [Cui 2020]
Temperature optimum in Citrus unshiu: 37 °C (assay at) [Cui 2020]
Cloning in Citrus unshiu: cDNA clone encoding limonoid UDP-glucosyltransferase isolated, single copy gene in the citrus genome [Kita 2000]; expression in Escherichia coli for sequencing [Zaare-Nahandi 2008]; Citrus unshiu is heterozygous posxadsessing both alleles, CitLGT1/CitLGT2, two alleles (CitLGT1/ CitLGT2) of LGT at a single locus [Arora 2018b]; recombinant expression of the MBP-tagged enzyme (MBP-cuGT) in Escherichia coli strain BLR(DE3). MBP-cuGT does not exhibit any detectable effect on limonin degradation when Navel orange juice is used as the substrate. MBP-cuGT is unable to biotransform either limonoate A-ring lactone (LARL) or limonoate as purified substrates. But MBP-cuGT displays a broad activity spectrum towards flavonoids, confirming that the enzyme produced is active under the conditions evaluated in vitro, expression method evaluation, overview [Cui 2020]
Purification in Citrus unshiu: recombinant MBP-tagged enzyme from Escherichia coli strain BLR(DE3) by cobalt affinity chromatography [Cui 2020]
Application in Citrus unshiu: agriculture (whether the CitLGT-2 is present or not, is a useful molecular indicator for predetermining the levels of accumulation of non-bitter limonoid glucosides at the early- to mid-developmental stages of Satsuma mandarin and navel orange fruits. These molecular indicators will make it possible to characterize fruit traits at the seedling stage, resulting in the marker-assisted selection of hybrid progenies to predetermine whether they will accumulate non-bitter limonoid glucosides) [Kita 2003]; agriculture (gene sequence of limonoid UDP-glucosyltransferase in citrus fruits with different bitterness do not vary but the pattern of expression, delayed bitterness is related to delay in expression of the limonoid glucosyltransferase gene) [Zaare-Nahandi 2008]; food industry (Citxadrus limonoid glucosyltransferase which is a key playxader for natural debitterness and anticancerous potenxadtial, can be utilized for metabolic engineering of Citxadrus limonoids to get rid of delayed bitterness problem along with enhanced limonoid glucoside molecules. The presence or absence of LGT can serve as a molecxadular indicator for determining the level of accumulaxadtion of limonoid glucoside and may reflect ultimately the possibility of delayed bitterness in available Citrus germplasm. Enhanced activity of LGT in citrus fruits may increase the glucoside level, which in turn will reduce the bitterness problem) [Arora 2018b]; medicine (Citxadrus limonoid metabolic engineering, and extraction as well as utilization of bioactive limonoids for health promoting and disease-preventing benefits. Limonoids are present in a very high amount in Citrus seeds and peel and thus their extractions can have commercial value. Limonoid aglycones and a mixture of limonoid glucosides are administered in human breast cancer cell lines. It has been demonstrated that limonoids are more potent than tamoxifen for estrogen-independent breast cancer cells and equally potent as tamoxifen for estrogen-dependent breast cancer cells. Effects and mechanisms of limonoids on cancer cells, overview. The Citrus limonoids such as obacunone, limonin, nomilxadin and their glucosides and some aglycones are found to have cytotoxic effects against lung, oral and skin cancers in animal test system and human breast cancer cells) [Arora 2018b]; nutrition (the waste/byproduct left in Citrus juice industry can be efficiently utilized to separate these bioactive compounds to use them as nutraceutical and functional food for human health) [Arora 2018b]
Application in Citrus unshiu: food industry (major problem in the orange industry is delayed bitterness, which is caused by limonin, a bitter compound developing from its non-bitter precursor limonoate A-ring lactone (LARL) during and after extraction of orange juice. The glucosidation of LARL by limonoid UDP-glucosyltransferase (LGT) to form non-bitter glycosyl-limonin during orange maturation has been demonstrated as a natural way to debitter by preventing the formation of limonin. Enzyme LGT activity can be used to develop biotechnology-based approaches for producing orange juice from varietals that traditionally have a delayed bitterness) [Cui 2020]
Names used in Citrus unshiu: CitLGT-1 [Kita 2003]; CitLGT-2 [Kita 2003]; UDP-glucose:limonoid glucosyltransferase [Kita 2003]; limonoid glucosyltransferase [Zaare-Nahandi 2008, Arora 2018b]; limonoid UDP-glucosyltransferase [Zaare-Nahandi 2008, Cui 2020]; LGT [Arora 2018b, Cui 2020]; limonoid GTase [Arora 2018b]; cuGT [Cui 2020]

Protein in Citrus reticulata: A0A1I7P0P5 (Kinnow mandarin, collected from Fruit Research Farm, Punjab Agricultural University, Ludhiana, India, during the seasons 2014-2016) [Arora 2018a]; A0A1I7P0P5 [Arora 2018b]
Natural substrates and products in Citrus reticulata: UDP-glucose + ichangin -> glucosyl-ichangin + UDP [Arora 2018a, Arora 2018b]; UDP-glucose + limonin -> limonin 17-beta-D-glucopyranoside + UDP [Arora 2018a, Arora 2018b]; UDP-glucose + nomilin -> glucosyl-nomilin + UDP [Arora 2018a, Arora 2018b]; UDP-glucose + obacunone -> glucosyl-obacunone + UDP [Arora 2018a, Arora 2018b]
Function in Citrus reticulata: evolution (the enzyme belongs to the superfamily PLN03004 (UDP-glycosyltransferase). Citrus reticulata limonoid glucosyltransferase (CrLGT) occupies a position on an independent branch in the largest subgroup and is phylogenetically different from those in other mandarin species like Citrus unshiu, showing its uniqueness in several features) [Arora 2018a]; malfunction (overexpression of the LGT gene can reduce the delayed bitterness problem in citrus juice and enhance the accumulation of specific glucosides that have anticancer effects) [Arora 2018a]; metabolism (enzyme LGT is important in the limonoid metabolism pathway in Citrus plants. Limonoid glucosyltransfease (LGT) is the only single regulatory enzyme that is able to convert all limonoid aglycones such as nomilin, obacunone, and ichangin present in Citrus spp. to their respective glucosides, in addition to limonoate A-ring lactone (LARL) to limonin glucopyranoside. During juicing process bitter limonin is immediately produced from LARL precursor by limonin D-ring lactone hydrolase (LLH) regulatory enzyme, especially in early to mid-stage developed Citrus fruits) [Arora 2018a]; physiological function (limonoid glucosyltransferase (LGT) is a natural debittering enzyme, because the delayed bitterness problem is caused mainly by limonoid aglycones such as limonin. THe product of LGT reaction, limonin 17-beta-D-glucopyranoside, in non-bitter and has anticancer potential in animals including humans) [Arora 2018a]; evolution (limonoids are highly oxygenated triterpenes present mostly in Rutaceae and other limited plants of Meliaceae and Simaroubaceae, tissue distribution, overview. Limonoid glucosyltransferases belong to the family of glyxadcosyltransferases) [Arora 2018b]; metabolism (limonoid glucosyltransferase (LGT) is a regulatory enzyme in the citrus limonoid biosynthetic pathway. Limonoid biosynthesis in plants, overview) [Arora 2018b]
Source tissue in Citrus reticulata: albedo (inner part of fruit peel) [Arora 2018a]; flavedo (outer part of fruit peel) [Arora 2018a]; fruit (flavedo, albedo, an sac covering) [Arora 2018a]; leaf (young) [Arora 2018a]; transcript expression of CrLGT in vegetative and fruit tissues of Kinnow mandarin, evaluated in different tissues such as young leaf, flavedo, albedo, sac covering and seed of Kinnow mandarin during early (90 days after flowering (DAF)), mid (150-210 DAF) and late (240 DAF) fruit developmental stages using semi-quantitative method, shows the highest expression in flavedo [Arora 2018a]; seed [Arora 2018a, Arora 2018b]; fruit [Arora 2018b]; stem [Arora 2018b]
Variants in Citrus reticulata: optimization of transformation efficiency, reproducibilxadity, and regeneration for production of engineered transgenic crop plants of Citrus reticulata, overview [Arora 2018b]
Cloning in Citrus reticulata: CrLGT cloning of full-length gene from a cDNA library, DNA and amino acid sequence determination and analysis, genetic structure, sequence comparisons and phylogenetic analysis, cloning in Escherichia coli strain DH5alpha, RT-PCR enzyme expression analyxadsis [Arora 2018a]; single copy gene encoding LGT [Arora 2018b]
Application in Citrus reticulata: food industry (overexpression of the LGT gene can reduce the delayed bitterness problem in citrus juice) [Arora 2018a]; medicine (overexpression of the LGT gene can enhance the accumulation of specific glucosides that have anticancer effects. Citrus limoxadnoids, specifically limonoid glucosides, which are the prodxaduct of glucosyltransferase enzyme, are water-soluble and have good bioavailability and non-toxic effects in animals and huxadmans. Thus, they can easily be used as nutraceuticals and health fortifiers in many functional foods) [Arora 2018a]; nutrition (overexpression of the LGT gene can enhance the accumulation of specific glucosides that have anticancer effects. Citrus limoxadnoids, specifically limonoid glucosides, which are the prodxaduct of glucosyltransferase enzyme, are water-soluble and have good bioavailability and non-toxic effects in animals and huxadmans. Thus, they can easily be used as nutraceuticals and health fortifiers in many functional foods) [Arora 2018a]; food industry (Citxadrus limonoid glucosyltransferase which is a key playxader for natural debitterness and anticancerous potenxadtial, can be utilized for metabolic engineering of Citxadrus limonoids to get rid of delayed bitterness problem along with enhanced limonoid glucoside molecules. The presence or absence of LGT can serve as a molecxadular indicator for determining the level of accumulaxadtion of limonoid glucoside and may reflect ultimately the possibility of delayed bitterness in available Citrus germplasm. Enhanced activity of LGT in citrus fruits may increase the glucoside level, which in turn will reduce the bitterness problem) [Arora 2018b]; medicine (Citxadrus limonoid metabolic engineering, and extraction as well as utilization of bioactive limonoids for health promoting and disease-preventing benefits. Limonoids are present in a very high amount in Citrus seeds and peel and thus their extractions can have commercial value. Limonoid aglycones and a mixture of limonoid glucosides are administered in human breast cancer cell lines. It has been demonstrated that limonoids are more potent than tamoxifen for estrogen-independent breast cancer cells and equally potent as tamoxifen for estrogen-dependent breast cancer cells. Effects and mechanisms of limonoids on cancer cells, overview. The Citrus limonoids such as obacunone, limonin, nomilxadin and their glucosides and some aglycones are found to have cytotoxic effects against lung, oral and skin cancers in animal test system and human breast cancer cells) [Arora 2018b]
Application in Citrus reticulata: nutrition (the waste/byproduct left in Citrus juice industry can be efficiently utilized to separate these bioactive compounds to use them as nutraceutical and functional food for human health) [Arora 2018b]
Names used in Citrus reticulata: CrLGT [Arora 2018a]; LGT [Arora 2018a, Arora 2018b]; limonoid UDP glucosyltransferase [Arora 2018a]; limonoid glucosyltransferase [Arora 2018b]; limonoid GTase [Arora 2018b]

Protein in Citrus aurantium: pommelo hybrid [Sim 1997]; common sour orange [Zaare-Nahandi 2008]; SLLGT (B2YGY0) [Arora 2018b]
Natural substrates and products in Citrus aurantium: limonin + UDP-glucose -> glucosyl-limonin + UDP [Sim 1997]; UDP-glucose + limonin -> limonin 17-beta-D-glucopyranoside + UDP [Arora 2018b]
Substrates and products in Citrus aurantium: UDP-glucose + limonin -> glucosyl-limonin + UDP [Zaare-Nahandi 2008]
Function in Citrus aurantium: evolution (limonoids are highly oxygenated triterpenes present mostly in Rutaceae and other limited plants of Meliaceae and Simaroubaceae, tissue distribution, overview) [Arora 2018b]; metabolism (limonoid glucosyltransferase (LGT) is a regulatory enzyme in the citrus limonoid biosynthetic pathway. Limonoid biosynthesis in plants, overview) [Arora 2018b]
Source tissue in Citrus aurantium: leaf [Zaare-Nahandi 2008]; fruit [Arora 2018b]; seed [Arora 2018b]; stem [Arora 2018b]
Cloning in Citrus aurantium: expression in Escherichia coli for sequencing [Zaare-Nahandi 2008]; gene SLLGT, single copy gene encoding LGT [Arora 2018b]
Application in Citrus aurantium: agriculture (gene sequence of limonoid UDP-glucosyltransferase in citrus fruits with different bitterness do not vary but the pattern of expression, delayed bitterness is related to delay in expression of the limonoid glucosyltransferase gene) [Zaare-Nahandi 2008]; food industry (Citxadrus limonoid glucosyltransferase which is a key playxader for natural debitterness and anticancerous potenxadtial, can be utilized for metabolic engineering of Citxadrus limonoids to get rid of delayed bitterness problem along with enhanced limonoid glucoside molecules. The presence or absence of LGT can serve as a molecxadular indicator for determining the level of accumulaxadtion of limonoid glucoside and may reflect ultimately the possibility of delayed bitterness in available Citrus germplasm. Enhanced activity of LGT in citrus fruits may increase the glucoside level, which in turn will reduce the bitterness problem) [Arora 2018b]; medicine (Citxadrus limonoid metabolic engineering, and extraction as well as utilization of bioactive limonoids for health promoting and disease-preventing benefits. Limonoids are present in a very high amount in Citrus seeds and peel and thus their extractions can have commercial value. Limonoid aglycones and a mixture of limonoid glucosides are administered in human breast cancer cell lines. It has been demonstrated that limonoids are more potent than tamoxifen for estrogen-independent breast cancer cells and equally potent as tamoxifen for estrogen-dependent breast cancer cells. Effects and mechanisms of limonoids on cancer cells, overview. The Citrus limonoids such as obacunone, limonin, nomilxadin and their glucosides and some aglycones are found to have cytotoxic effects against lung, oral and skin cancers in animal test system and human breast cancer cells) [Arora 2018b]; nutrition (the waste/byproduct left in Citrus juice industry can be efficiently utilized to separate these bioactive compounds to use them as nutraceutical and functional food for human health) [Arora 2018b]
Names used in Citrus aurantium: limonoid glucosyltransferase [Zaare-Nahandi 2008, Arora 2018b]; limonoid UDP-glucosyltransferase [Zaare-Nahandi 2008]; LGT [Arora 2018b]; limonoid GTase [Arora 2018b]; SLLGT [Arora 2018b]

References:
[Sim 1997] Sim, M.K.; Lim, B.C. Purification of limonoid glucosyltransferase from navel orange albedo tissue (1997), Phytochemistry, 46, 33-37.
[Kita 2000] Kita, M.; Hirata, Y.; Moriguchi, T.; Endo-Inagaki, T.; Matsumoto, R.; Hasegawa, S.; Suhayda, C.G.; Omura, M. Molecular cloning and characterization of a novel gene encoding limonoid UDP-glucosyltransferase in Citrus (2000), FEBS Lett., 469, 173-178.
[Kita 2003] Kita, M.; Endo, T.; Shimada, T.; Moriguchi, T.; Hirata, Y.; Hasegawa, S.; Omura, M. Allelic structures of UDP-glucose:limonoid glucosyltransferase affect limonoid bitterness in Citrus unshiu and C. sinensis (2003), Euphytica, 132, 87-94.
[Karim 2002a] Karim, M.R.; Hashinaga, F. Isolation and characterization of limonoid glucosyltransferase from pummelo albedo tissue (2002), Food Chem., 76, 431-436.
[Endo 2002] Endo, T.; Kita, M.; Shimada, T.; Moriguchi, T.; Hidaka, T.; Matsumoto, R.; Hasegawa, S.; Omura, M. Modification of limonoid metabolism in suspension cell culture of Citrus (2002), Plant Biotechnol., 19, 397-403.
[Karim 2002b] Karim, M.R.; Hashinaga, F. Preparation and properties of immobilized pummelo limonoid glucosyltransferase (2002), Proc. Biochem., 38, 809-814.
[Zaare-Nahandi 2008] Zaare-Nahandi, F.; Hosseinkhani, S.; Zamani, Z.; Asadi-Abkenar, A.; Omidbaigi, R. Delay expression of limonoid UDP-glucosyltransferase makes delayed bitterness in citrus (2008), Biochem. Biophys. Res. Commun., 371, 59-62.
[Arora 2018a] Arora, S.; Mohanpuria, P.; Sidhu, G.S.; Yadav, I.S.; Kumari, V. Cloning and characterization of limonoid glucosyltransferase from Kinnow mandarin (Citrus reticulata Blanco) (2018), Food Technol. Biotechnol., 56, 228-237 .
[Arora 2018b] Arora, S.; Mohanpuria, P.; Sidhu, G. Citrus limonoids mechanism, function and its metabolic engineering for human health (2018), Fruits, 73, 158-173 .
[Cui 2020] Cui, Y.; Allmon, S.D.; Siegel, J.B. Functional characterization and reclassification of an enzyme previously proposed to be a limonoid UDP-glucosyltransferase (2020), J. Sci. Food. Agric., 100, 4870-4878 .